Type: peptide

Targets:
1. BB1 receptor [Nmbr] (agonist, full agonist; pKi 7.9; rat; PMID 9325344, 10353842)
2. BB1 receptor [NMBR] (agonist, full agonist; pIC50 8.3-8.8; human; PMID 21729729)
3. BB2 receptor [Grpr] (agonist, full agonist; pIC50 9.0; rat; PMID 21729729)
4. BB2 receptor [Grpr] (agonist, full agonist; pKi 8.7; rat; PMID 9325344, 10353842)
5. BB2 receptor [GRPR] (agonist, full agonist; pIC50 8.5-8.7; human; PMID 21729729)

Ligand: ranatensin